One subsystem of Nogales2020 - Genome-scale metabolic network of Pseudomonas putida (iJN1462) (BioModels BIOMD0000001093), a genome-scale metabolic model of Pseudomonas putida: 9 reactions and 7 genes.
The model assigns no subsystems; reactions are grouped by the KEGG pathway of their KEGG reaction, so a group may be only a fragment of its pathway.

1. Pyridoxamine kinase, EC 2.7.1.35
   ATP + Pyridoxamine → ADP + H+ + Pyridoxamine 5'-phosphate  (cytosol)
   Genes: pdxY [PP_5357]

2. Pyridoxamine 5'-phosphate oxidase, EC 1.4.3.5
   H2O + O2 + Pyridoxamine 5'-phosphate → Hydrogen peroxide + Ammonium + Pyridoxal 5'-phosphate  (cytosol)
   Genes: pdxH [PP_1129]

3. Pyridoxal kinase, EC 2.7.1.35
   ATP + Pyridoxal → ADP + H+ + Pyridoxal 5'-phosphate  (cytosol)
   Genes: pdxY [PP_5357]

4. Pyridoxine kinase, EC 2.7.1.35
   ATP + Pyridoxine → ADP + H+ + Pyridoxine 5'-phosphate  (cytosol)
   Genes: pdxY [PP_5357]

5. Pyridoxine 5'-phosphate oxidase, EC 1.4.3.5
   O2 + Pyridoxine 5'-phosphate → Hydrogen peroxide + Pyridoxal 5'-phosphate  (cytosol)
   Genes: pdxH [PP_1129]

6. Erythrose 4-phosphate dehydrogenase, EC 1.2.1.72
   D-Erythrose 4-phosphate + H2O + NAD+ ⇌ 4-Phospho-D-erythronate + 2 H+ + NADH  (cytosol)
   Genes: epd [PP_4964]

7. Erythronate 4-phosphate (4per) dehydrogenase, EC 1.1.1.290
   4-Phospho-D-erythronate + NAD+ ⇌ H+ + NADH + 2-Oxo-3-hydroxy-4-phosphobutanoate  (cytosol)
   Genes: pdxB [PP_2117]

8. O-Phospho-4-hydroxy-L-threonine:2-oxoglutarate aminotransferase, EC 2.6.1.52
   L-Glutamate + 2-Oxo-3-hydroxy-4-phosphobutanoate ⇌ 2-Oxoglutarate + O-Phospho-4-hydroxy-L-threonine  (cytosol)
   Genes: serC [PP_1768]

9. 4-Hydroxy-L-threonine synthase, EC 4.2.3.1
   H2O + O-Phospho-4-hydroxy-L-threonine → 4-Hydroxy-L-threonine + Phosphate  (cytosol)
   Genes: thrC [PP_1471] or PP_0662

Subsystem: Vitamin B6 metabolism